# C1c-C5a:*-*:C1a+C1y+O1a-C1a+C1y+O5a
KEGG reaction class RC00139 (atom-type changes at the reaction centre, the different atoms and the matched atoms)

## Substrate-product pairs
* Progesterone / 20alpha-Hydroxy-4-pregnen-3-one
* 5alpha-Pregnane-3,20-dione / 5alpha-Pregnan-20alpha-ol-3-one
* Pregnanolone / Pregnanediol
* Allopregnanolone / 5alpha-Pregnane-3alpha,20alpha-diol
* Antibiotic G-418 / 6'-Oxo-G418

## Reactions
* 20alpha-Hydroxy-4-pregnen-3-one + NAD+ <=> Progesterone + NADH + H+ (R02207)
* 20alpha-Hydroxy-4-pregnen-3-one + NADP+ <=> Progesterone + NADPH + H+ (R02209)
* Pregnanediol + NAD+ <=> Pregnanolone + NADH + H+ (R04847)
* 5alpha-Pregnan-20alpha-ol-3-one + NADP+ <=> 5alpha-Pregnane-3,20-dione + NADPH + H+ (R08958)
* 5alpha-Pregnane-3alpha,20alpha-diol + NADP+ <=> Allopregnanolone + NADPH + H+ (R08959)
* Antibiotic G-418 + FAD <=> 6'-Oxo-G418 + FADH2 (R11296)

## Pathways
* Steroid hormone biosynthesis (rn00140)
* Neomycin, kanamycin and gentamicin biosynthesis (rn00524)
* Metabolic pathways (rn01100)
* Biosynthesis of secondary metabolites (rn01110)

## Orthologs
* 3alpha(or 20beta)-hydroxysteroid dehydrogenase [EC:1.1.1.53] (K00038)
* 20alpha/3alpha-hydroxysteroid dehydrogenase / dihydrodiol dehydrogenase [EC:1.1.1.149 1.1.1.357 1.3.1.20] (K00212)
* 20alpha-hydroxysteroid dehydrogenase [EC:1.1.1.149] (K05295)
* gentamicin-X2/G418 6'-oxidase (K20595)
